A KEGG ortholog group

[Reactions catalysed]
Avermectin B2a aglycone + S-Adenosyl-L-methionine <=> Avermectin A2a aglycone + S-Adenosyl-L-homocysteine (R06476)
Avermectin B1a aglycone + S-Adenosyl-L-methionine <=> Avermectin A1a aglycone + S-Adenosyl-L-homocysteine (R06477)
Avermectin B2b aglycone + S-Adenosyl-L-methionine <=> Avermectin A2b aglycone + S-Adenosyl-L-homocysteine (R06478)
Avermectin B1b aglycone + S-Adenosyl-L-methionine <=> Avermectin A1b aglycone + S-Adenosyl-L-homocysteine (R06479)

[Pathways]
Biosynthesis of 12-, 14- and 16-membered macrolides (map00522)
Type I polyketide structures (map01052)
Metabolic pathways (map01100)
Biosynthesis of secondary metabolites (map01110)

[Modules]
Avermectin biosynthesis, 2-methylbutanoyl-CoA/isobutyryl-CoA => 6,8a-Seco-6,8a-deoxy-5-oxoavermectin 1a/1b aglycone => avermectin A1a/B1a/A1b/B1b (M00777)

[Functional classification]
KEGG Orthology (KO) > Brite Hierarchies > Protein families: metabolism > Polyketide biosynthesis proteins
Polyketide biosynthesis proteins > Polyketide tailoring proteins > Methylase

The ortholog described above: avermectin B 5-O-methyltransferase
KEGG ortholog K14374
Symbol: aveD
EC: 2.1.1.-

[References]
Ikeda H and Omura S. Avermectin Biosynthesis. Chem Rev 97:2591-2610 (1997) doi:10.1021/cr960023p
Ikeda H et al. Cloning of the gene encoding avermectin B 5-O-methyltransferase in avermectin-producing Streptomyces avermitilis. Gene 206:175-80 (1998) PMID:9469930
